Pathway figure: A simplified schematic of the metabolic pathway of cholesterol synthesis
Paper: Cardiovascular Biomarkers In Exhaled Breath. Frank S. Cikach, et al. Prog Cardiovasc Dis. ;55(1):34-43. PMC4205725, F1

Caption: A simplified schematic of the metabolic pathway of cholesterol synthesis. The process leads to the formation of the volatile organic compound isoprene which can be measured in exhaled breath.Production of the VOC isoprene during cholesterol biosynthesis
